2-methoxyestrone
Mesocricetus auratus, Comparative Toxicogenomics Database, MeSH C003655

2-methoxyestrone results in increased mutagenesis of gene:
- HPRT1 (PMID 10728588)
